5-hydroxymethyl-2'-deoxycytidine
Rattus norvegicus, Comparative Toxicogenomics Database, MeSH C540838

Effects on cell and tissue processes:
- Cannabidiol inhibits the reaction [[Iron Carbonyl Compounds results in decreased C-5 methylation of cytosine] which results in decreased abundance of 5-hydroxymethyl-2'-deoxycytidine], in Hippocampus, Mitochondria (PMID 29374603)
- [Iron Carbonyl Compounds results in decreased C-5 methylation of cytosine] which results in decreased abundance of 5-hydroxymethyl-2'-deoxycytidine, in Hippocampus, Mitochondria (PMID 29374603)
